Text mining of the figure suggests these Homo sapiens genes: MTHFR, MTR, BHMT, MAT2A, MAT2B, AHCY, TDG
Text mining of the figure suggests these Mus musculus genes: Mthfr, Mtr, Bhmt, Mat2a, Mat2b, Ahcy, Tdg

Caption: One-carbon metabolism, transmethylation reactions, folate cycle, and DNA demethylation. DNA methylation on specific cytosine moieties is catalyzed by DNA-methyltransferases (DNMTs). This reaction is dependent on the levels of S-adenosyl-methionine (SAM), which is synthesized in the brain by the methionineadenosyl-transferase (MAT) 2. After the DNA methyl transfer reaction, S-adenosylhomocysteine (SAH) is formed as a by-product. SAH exerts a feedback inhibitory activity on DNMTs and is used as a substrate for the adenosyl homocysteine hydrolase (AHCY) leading to the synthesis of homocysteine. The remethylation of homocysteine to form methionine is catalyzed via the folate cycle, that is, the conversion of folic acid into tetrahydrofolate (THF) and 5,10-methylenete-trahydrofolate (5,10-MTHF). The methylene tetrahydrofolate reductase (MTHFR) will produce 5-methyltetrahydrofolate (5-MTHF) that is used as a substrate by methionine synthase (MTR) to form methionine. The synthesis of methionine may also involve the activation of the betaine homocysteine methyltransferase (BHMT) pathway. DNA demethylation is initiated by ten-eleven-translocase (TET) enzymes that hydroxylate 5-methylcytosine (5mC) forming 5-hydroxymethylcytosine (5hmC). In the end, through a GADD45B coordinated process, 5hmC is first converted to 5-formylcytosine (5fC) and then to 5-carboxylcytosine (5caC) by TET-mediated iterative processing. Thymidine deglycosylase (TDG) and members of the base excision repair (BER) pathway remove the modified residue, substituting it with cytosine. Stressful stimuli are known to activate neuronal pathways triggering DNA methylation or hydroxymethylation and demethylation, altering gene expression. Plus signs indicate positive regulation.
Paper: Epigenetic landscape of stress surfeit disorders: Key role for DNA methylation dynamics. Eleonora Gatta, et al. Int Rev Neurobiol. ;156:127-183. PMC7942223, F2
Pathway figure: One-carbon metabolism, transmethylation reactions, folate cycle, and DNA demethylation
